SEMA4G
Organism: Homo sapiens
Identifier: Q9NTN9
Protein name: Semaphorin-4G

Regulation collected from pathway and interaction resources:
LRRTM2 (Leucine-rich repeat transmembrane neuronal protein 2) acts on SEMA4G [Cellinker, Wojtowicz2020; PMID 32822567]
PLXNB1 (Plexin-B1) acts on SEMA4G [Cellinker; PMID 32589946]
PLXNB3 (Plexin-B3) acts on SEMA4G [Cellinker; PMID 32589946]
Signalling regulators without a cited paper, each acts on SEMA4G: PLXNB2 [Ramilowski2015]
ESR1 (Estrogen receptor) regulates transcription of SEMA4G [HTRIdb; PMID 18414489]
MYC (Myc proto-oncogene protein) regulates transcription of SEMA4G [HTRIdb; PMID 18414489]
Binding partners, no direction known: TRIP13 [HPRD, SPIKE; PMID 16189514]

Intercellular roles and location: adhesion, cell adhesion, cell surface, cell surface ligand, plasma membrane, plasma membrane transmembrane, receptor, transmembrane, transmembrane predicted